Relations of Homo sapiens SLC43A2 in Comparative Toxicogenomics Database, through Pathway Commons
Pathway Commons computed the links between genes from records about chemicals. Many just mean that two genes share a chemical or a treatment in the cited papers.

SLC43A2 has its expression controlled by INS [PMID 28628672].
SLC43A2 is affected by 17beta-estradiol [PMID 21185374]; 2,3,7,8-tetrachlorodibenzodioxine [PMID 19933214, 21215274, 26238291, 29704546, 33387578, 34747641]; 3-isobutyl-1-methyl-7H-xanthine [PMID 28628672]; 4,4'-sulfonyldiphenol [PMID 27685785]; Aflatoxin B2 alpha [PMID 30157460]; CH-223191 [PMID 29704546]; N-Nitrosopyrrolidine [PMID 32234424]; S-(1,2-dichlorovinyl)-L-cysteine [PMID 35811015]; acrylamide [PMID 32763439]; aflatoxin B1 [PMID 21641981, 30157460]; all-trans-retinoic acid [PMID 33167477]; aristolochic acid A [PMID 33212167]; atrazine [PMID 22378314, 31315571]; benzo[a]pyrene [PMID 26238291, 27901495]; beta-naphthoflavone [PMID 32858204]; bis(2-ethylhexyl) phthalate [PMID 31163220]; bisphenol A [PMID 28628672, 29275510, 31601247, 34947998]; bisphenol F [PMID 28628672]; butanal [PMID 26079696]; cadmium dichloride [PMID 26472689]; caffeine [PMID 35688186]; cisplatin [PMID 27392435, 27594783]; copper(II) sulfate [PMID 20599845]; cyclosporin A [PMID 19770486, 25562108]; dexamethasone [PMID 28628672].
SLC43A2 is affected by dioxygen [PMID 26516004]; doxorubicin [PMID 29803840]; ethanol [PMID 28986285]; indometacin [PMID 28628672]; leflunomide [PMID 28988120]; lipopolysaccharide [PMID 35811015]; ozone [PMID 35430440]; paracetamol [PMID 22230336, 29067470, 33387578]; propanal [PMID 26079696]; sunitinib [PMID 31533062]; tris(2-butoxyethyl) phosphate [PMID 29024780]; urethane [PMID 28818685]; valproic acid [PMID 29154799].